ZFP36: innate immunity interactions
Curated in InnateDB. Organism: Homo sapiens.

- ZFP36 physically associates with PTGS2 mRNA (physical association). cross-linking study, PMID 15766526